Ifng: innate immunity interactions
Curated in InnateDB. Organism: Mus musculus.

- Atf3 physically associates with the Ifng promoter (physical association; Ifng DNA). chromatin immunoprecipitation assay, macrophage, ascites, PMID 24951825
- Ezh2 physically associates with Ifng promoter (physical association; Ifng DNA). chromatin immunoprecipitation assay, T-helper 1 cell, spleen, PMID 21624129
- Ezh2 physically associates with the Ifng promoter (physical association; Ifng DNA). chromatin immunoprecipitation assay, T-helper 1 cell, PMID 21624129
- Ezh2 physically associates with the Ifng promoter (physical association; Ifng DNA). chromatin immunoprecipitation assay, T-helper 2 cell, PMID 21624129
- Pcgf2 (Mel-18) physically associates with the Ifng promoter (physical association; Ifng DNA). chromatin immunoprecipitation assay, T-helper 1 cell, PMID 21624129
- Pcgf2 (Mel-18) physically associates with the Ifng promoter (physical association; Ifng DNA). chromatin immunoprecipitation assay, T-helper 2 cell, PMID 21624129
- Pcgf2 physically associates with Ifng promoter (physical association; Ifng DNA). chromatin immunoprecipitation assay, T-helper 1 cell, spleen, PMID 21624129
- Yy1 physically associates with Ifng promoter (physical association; Ifng DNA). chromatin immunoprecipitation assay, T-helper 1 cell, spleen, PMID 21624129